Receptor: GPR139
Organism: Homo sapiens
Protein name: Probable G protein-coupled receptor 139

Ligands in cell-cell communication lists:
- L-Phenylalanine: listed by MEBOCOST, MetaLinksDB; metabolite receptor; metabolite activation
- L-Tryptophan: listed by MEBOCOST, MetaLinksDB; metabolite receptor; metabolite activation
- (-)-Morphine: listed by MetaLinksDB; metabolite binding; score 382
- 2-Arachidonyl Glycerol ether: listed by MetaLinksDB; metabolite binding; score 205
- Acetaldehyde: listed by MetaLinksDB; metabolite binding; score 322
- Adenosine: listed by MetaLinksDB; metabolite binding; score 237
- Alfentanil: listed by MetaLinksDB; metabolite binding; score 273
- Amitriptyline: listed by MetaLinksDB; metabolite binding; score 286
- Amoxapine: listed by MetaLinksDB; metabolite binding; score 214
- Amphetamine: listed by MetaLinksDB; metabolite binding; score 275
- Anandamide: listed by MetaLinksDB; metabolite binding; score 211
- Carvedilol: listed by MetaLinksDB; metabolite binding; score 274
- Chlorpromazine: listed by MetaLinksDB; metabolite binding; score 267
- Ciprofloxacin: listed by MetaLinksDB; metabolite binding; score 282
- Clenbuterol: listed by MetaLinksDB; metabolite binding; score 276
- Cyclohexylamine: listed by MetaLinksDB; metabolite binding; score 307
- D-Mannose: listed by MetaLinksDB; metabolite binding; score 322
- Desipramine: listed by MetaLinksDB; metabolite binding; score 280
- Dopamine: listed by MetaLinksDB; metabolite binding; score 274
- Glycine: listed by MetaLinksDB; metabolite binding; score 283
- Histamine: listed by MetaLinksDB; metabolite binding; score 374; metabolite activation
- Norepinephrine: listed by MetaLinksDB; metabolite binding; score 249
- Nortriptyline: listed by MetaLinksDB; metabolite binding; score 286
- Oxymetazoline: listed by MetaLinksDB; metabolite binding; score 270
- PA(16:0/16:0): listed by MetaLinksDB; metabolite binding; score 322
- PE(16:0/16:0): listed by MetaLinksDB; metabolite binding; score 322
- Palmitic acid: listed by MetaLinksDB; metabolite binding; score 467; metabolite activation
- Polyoxyethylene 40 monostearate: listed by MetaLinksDB; metabolite binding; score 287
- Prazosin: listed by MetaLinksDB; metabolite binding; score 366
- Prostaglandin E1: listed by MetaLinksDB; metabolite binding; score 271
- Prostaglandin E2: listed by MetaLinksDB; metabolite binding; score 309
- Retinal: listed by MetaLinksDB; metabolite binding; score 322
- Serotonin: listed by MetaLinksDB; metabolite binding; score 310
- Tamsulosin: listed by MetaLinksDB; metabolite binding; score 325
- Thioproperazine: listed by MetaLinksDB; metabolite binding; score 275
- Thymidine: listed by MetaLinksDB; metabolite binding; score 205
- Trazodone: listed by MetaLinksDB; metabolite binding; score 209
- Trehalose: listed by MetaLinksDB; metabolite binding; score 322
- Valsartan: listed by MetaLinksDB; metabolite binding; score 417; metabolite activation
- beta-Ionone: listed by MetaLinksDB; metabolite binding; score 322